Organism: Homo sapiens
Source: CollecTRI2
Regulator class: DNA-binding transcription factor
Content: signed links from curated resources and from text mining of abstracts (ExTRI2); counts in brackets are statements of an increase or a decrease

Activated targets (6):
- GLI2 (GLI family zinc finger 2): SIGNOR (2 up, 0 down); PMID 31390799
- RORB (RAR related orphan receptor B): ExTRI2; PMID 34599305
- LITAF (lipopolysaccharide induced TNF factor): ExTRI2; PMID 20130225
- SFTPB (surfactant protein B): ExTRI2, GEREDB, NTNU Curated (2 up, 0 down); PMID 9700083, 10070102
- MBP (myelin basic protein): ExTRI2, SIGNOR (3 up, 0 down); PMID 31390799
- GPX4 (glutathione peroxidase 4): ExTRI2 (5 up, 0 down); PMID 35486208

Repressed targets (7):
- CDKN1A (cyclin dependent kinase inhibitor 1A): ExTRI2; PMID 9716179
- PTGS2 (prostaglandin-endoperoxide synthase 2): ExTRI2 (0 up, 2 down); PMID 35486208
- POMC (proopiomelanocortin): ExTRI2; PMID 31394504
- LPL (lipoprotein lipase): ExTRI2; PMID 15087432
- TFAP2A (transcription factor AP-2 alpha): ExTRI2; PMID 33774011
- OPHN1 (oligophrenin 1): ExTRI2; PMID 10554254
- TSHB (thyroid stimulating hormone subunit beta): ExTRI2; PMID 9092800

Targets with no sign in the literature, given a positive sign by the database's default rules (9):
- VDR (vitamin D receptor): ExTRI2; PMID 26644513
- RARB (retinoic acid receptor beta): ExTRI2; PMID 26188161
- NES (nestin): TFactS; PMID 10222142
- PIAS3 (protein inhibitor of activated STAT 3): GEREDB; PMID 20729845
- OPN1SW (opsin 1, short wave sensitive): ExTRI2; PMID 19014374
- CRABP1 (cellular retinoic acid binding protein 1): ExTRI2; PMID 26188161
- RBP2 (retinol binding protein 2): NTNU Curated; PMID 8015546
- FOXA1 (forkhead box A1): TFactS; PMID 10388516
- OPN1MW (opsin 1, medium wave sensitive): ExTRI2; PMID 19014374

Regulator: RXRG (retinoid X receptor gamma)
